nitrogen utilization (GO:0019740) (ammonia, proline, D-alanine, L-alanine)
Organism: Schizosaccharomyces pombe
Type: Gene Ontology causal activity model
need terms "nitrogen utilization, ammonium nitrogen source', "nitrogen utilization, proline nitrogen source' (different pathways), unless a better way can be identified.
Gene products: alr1, alr2, cha4, clr6, dao1, oca2, per1, prw1, put4

Activities:
1. D-amino-acid oxidase activity, enabled by dao1 [biological aspect of ancestor, direct assay: GO_REF:0000033, PMID 22986818, PMID 23085840]
   D-alanine zwitterion (located in peroxisome) => pyruvate (located in peroxisome) + ammonium (located in peroxisome) [GO_REF:0000033, PMID 22986818, PMID 23085840]
   occurs in: cytoplasm
   part of: D-amino acid catabolic process (part of nitrogen utilization) [GO_REF:0000033]
2. protein serine/threonine kinase activity, enabled by oca2 [direct assay: PMID 20404084]
   occurs in: chromatin [PMID 20404084]
   part of: negative regulation of transcription by RNA polymerase II (part of regulation of nitrogen utilization (part of cellular response to ammonium ion)) [PMID 20404084]
   directly negatively regulates (-) step 4 (Rpd3L complex histone H4K12 deacetylase activity, hydrolytic mechanism) [biological aspect of ancestor, direct assay: GO_REF:0000033, PMID 20404084]; step 3 (cha4 DNA-binding transcription factor activity, RNA polymerase II-specific) [direct assay: PMID 20404084]
3. DNA-binding transcription factor activity, RNA polymerase II-specific, enabled by cha4 [match to sequence model: GO_REF:0000050]
   occurs in: chromatin
   part of: positive regulation of transcription initiation by RNA polymerase II (part of regulation of nitrogen utilization (part of cellular response to proline)) [PMID 20404084]
   directly positively regulates (+) step 5 (RNA polymerase II, holoenzyme RNA-directed RNA polymerase activity) [match to sequence model: GO_REF:0000050]
   indirectly negatively regulates (-) step 7 (per1 amino acid transmembrane transporter activity) [match to sequence model: GO_REF:0000050]; step 6 (put4 L-proline transmembrane transporter activity) [match to sequence model: GO_REF:0000050]
4. histone H4K12 deacetylase activity, hydrolytic mechanism, enabled by Rpd3L complex (made of clr6, prw1)
   occurs in: chromatin
   part of: transcription initiation-coupled chromatin remodeling (part of regulation of nitrogen utilization (part of cellular response to proline)) [PMID 20404084]
   is constitutively upstream of step 5 (RNA polymerase II, holoenzyme RNA-directed RNA polymerase activity)
5. RNA-directed RNA polymerase activity, enabled by RNA polymerase II, holoenzyme
   occurs in: chromatin
   part of: transcription by RNA polymerase II [PMID 20404084]
   is constitutively upstream of step 7 (per1 amino acid transmembrane transporter activity); step 6 (put4 L-proline transmembrane transporter activity)
6. L-proline transmembrane transporter activity, enabled by put4 [sequence orthology: GO_REF:0000024]
   L-proline zwitterion (located in extracellular region) => L-proline zwitterion (located in cytosol) [GO_REF:0000024]
   occurs in: plasma membrane [GO_REF:0000024]
   part of: proline import across plasma membrane (part of nitrogen utilization) [GO_REF:0000051]
7. amino acid transmembrane transporter activity, enabled by per1 [biological aspect of ancestor: GO_REF:0000033]
   occurs in: plasma membrane [GO_REF:0000024]
   part of: proline transmembrane transport (part of nitrogen utilization) [PMID 20404084]
8. D-alanine transmembrane transporter activity, enabled by protein
   D-alanine zwitterion (located in extracellular region) => D-alanine zwitterion (located in cytosol)
   occurs in: plasma membrane
   part of: D-alanine transmembrane transport (part of nitrogen utilization)
9. alanine racemase activity, enabled by alr1 [biological aspect of ancestor, direct assay: GO_REF:0000033, PMID 11244061]
   D-alanine zwitterion (located in cytosol) => L-alanine zwitterion (located in cytosol) [GO_REF:0000033, PMID 11244061]
   occurs in: cytosol
   part of: D-alanine catabolic process (part of nitrogen utilization) [PMID 11244061]
10. D-alanine transmembrane transporter activity, enabled by protein
   D-alanine zwitterion (located in cytosol) => D-alanine zwitterion (located in peroxisome) [GO_REF:0000033, PMID 11244061]
   occurs in: peroxisomal membrane
   part of: nitrogen utilization
11. alanine racemase activity, enabled by alr2 [sequence similarity: GO_REF:0000024]
   D-alanine zwitterion (located in cytosol) => L-alanine zwitterion (located in cytosol) [GO_REF:0000033, PMID 11244061]
   occurs in: cytosol [GO_REF:0000024]
   part of: D-alanine catabolic process [GO_REF:0000024]